Reaction: Lactosylceramide + H2O <=> Glucosylceramide + D-Galactose
KEGG reaction R06099

[Equation]
Lactosylceramide + H2O <=> Glucosylceramide + D-Galactose

[Compounds]
H2O (C00001, H2O)
D-Galactose (C00124, C6H12O6)

[Enzymes]
beta-galactosidase (EC 3.2.1.23)

[Comment]
Same as: R03355
